microRNA: hsa-miR-147b
Species: Homo sapiens
Database: miRTarBase
Content: experimentally tested microRNA to target interactions; genes are those of the organism named

Repressed targets with strong evidence (6):
- COXFA4 (cytochrome c oxidase associated subunit FA4): Luciferase reporter assay, Microarray, qRT-PCR, Western blot; PMID 23028679
- IER5 (immediate early response 5): Luciferase reporter assay, Microarray, qRT-PCR, Western blot; PMID 23028679
- COL4A2 (collagen type IV alpha 2 chain): Luciferase reporter assay, Microarray, qRT-PCR, Western blot; PMID 23028679
- SDHD (succinate dehydrogenase complex subunit D): Luciferase reporter assay, Microarray, qRT-PCR, Western blot; Luciferase reporter assay, Microarray, qRT-PCR, Western blot, PAR-CLIP (site ATAAATTGTTATTTTCGCACAAT); PMID 23028679, 31535082
- MCM3 (minichromosome maintenance complex component 3): Luciferase reporter assay, Microarray, qRT-PCR, Western blot; PMID 23028679
- ALDH5A1 (aldehyde dehydrogenase 5 family member A1): Luciferase reporter assay, Microarray, qRT-PCR, Western blot; PMID 23028679

Weak evidence from HITS-CLIP, PMID 23313552 (3):
- CAPZB (capping actin protein of muscle Z-line subunit beta)
- FOLR1 (folate receptor alpha)
- SLCO3A1 (solute carrier organic anion transporter family member 3A1)

Weak evidence from HITS-CLIP, PMID 28735896 (1):
- RASSF4 (Ras association domain family member 4)

Weak evidence from PAR-CLIP, PMID 21572407 (1):
- GPR27 (G protein-coupled receptor 27)

Weak evidence from PAR-CLIP, PMID 22012620 (1):
- PKIA (cAMP-dependent protein kinase inhibitor alpha)

Weak evidence from PAR-CLIP, PMID 22291592 (1):
ZNF607

Weak evidence from PAR-CLIP, PMID 23592263 (5):
DYRK2, HMGCS1, MITF, MLLT1, VGLL4

Weak evidence from PAR-CLIP, PMID 26701625 (2):
- CEP170B (centrosomal protein 170B)
- MBD3 (methyl-CpG binding domain protein 3)

Weak evidence from PAR-CLIP, PMID 27292025 (1):
- ISCU (iron-sulfur cluster assembly enzyme)
